TIQ-15
Type: synthetic organic

Targets:
1. CXCR4 [CXCR4] (antagonist; pIC50 8.2; human; PMID 29350534)
2. CYP2D6 [CYP2D6] (inhibitor, inhibition; pIC50 6.5; human; PMID 29350534)